Caption: ORF identifiers corresponding to deduced proteins displaying high similarity to biosynthetic enzymes are shown alongside enzyme descriptions at each step of the biosynthetic pathway. Adapted from Häggström and Richfield [] with reference to known teleost steroidogenic pathways [,,].
Paper: Identification of Putative Nuclear Receptors and Steroidogenic Enzymes in Murray-Darling Rainbowfish (Melanotaenia fluviatilis) Using RNA-Seq and De Novo Transcriptome Assembly. Peter A. Bain, et al. PLoS One. 2015;10(11):e0142636. PMC4658143, F3
Pathway figure: Identification of Putative Nuclear Receptors and Steroidogenic Enzymes in Murray-Darling Rainbowfish (Melanotaenia fluviatilis) Using RNA-Seq and De Novo Transcriptome Assembly
